Candidate Homo sapiens genes, from OCR of the figure and alias matching: NRG1, GPD1, PRKAR1A, PRKAR1B, PRKAR2A, PRKAR2B, PRKACA, PRKACB, PRKACG, VPS4B, MAPK1, MAPK3, MAPK11, MAPK12, MAPK13, MAPK14, MAPK8, MAPK9, MAPK10

Caption: The High osmolarity/glycerol (HOG) pathway and the filamentous growth pathways respond to high d-glucose concentrations (high osmotic stress) and low d-glucose concentrations (nutrient starvation), respectively. The two pathways share many elements, due to Sho1p being involved in sensing both nutrient starvation and osmotic stress. Both pathways belong to the MAPK signaling pathways that transmit the regulatory signals through phosphorylation of target proteins. Note that all the MAPK pathway targets undergo activation and deactivation by phosphorylation, but that only Sko1p has been illustrated with these details in order to facilitate comparison with its activity in . MAPK: mitogen activated protein kinase; MAPKK: mitogen activated protein kinase-kinase; MAPKKK: mitogen activated protein kinase-kinase-kinase. Arrows with arrowheads: induction; arrows with hammerheads: repression; dashed arrows: signaling. Yellow shapes: MAPK pathways (HOG1 and filamentous growth pathway); blue shapes: cAMP/PKA pathway elements; orange shapes: SNF1/Mig1p pathway elements; white shapes: proteins from other pathways. Adapted from [,,].
Paper: D-Xylose Sensing in Saccharomyces cerevisiae: Insights from D-Glucose Signaling and Native D-Xylose Utilizers. Daniel P. Brink, et al. Int J Mol Sci. 2021 Nov;22(22):12410. PMC8625115, F3
Pathway figure: D-Xylose Sensing in Saccharomyces cerevisiae: Insights from D-Glucose Signaling and Native D-Xylose Utilizers
